Kallidinogenase (JP18/INN)
KEGG drug D03330
Also called: Cacelmin A (TN)

[Efficacy]
  Vasodilator, Bradykinin releaser

[Targets]
  KNG1

[Pathways of the targets]
  Complement and coagulation cascades (hsa04610)

[Classification]
  Anatomical Therapeutic Chemical (ATC) classification > C CARDIOVASCULAR SYSTEM > C04 PERIPHERAL VASODILATORS > C04A PERIPHERAL VASODILATORS > C04AF Enzymes > C04AF01 Kallidinogenase
  Therapeutic category of drugs in Japan > 2  Agents affecting individual organs > 24  Hormones > 249  Miscellaneous > 2491  Circulatory hormones
  Target-based classification of drugs > Peptidases and inhibitors > Peptidase inhibitors > Cystatin family > KNG1
  Drugs listed in the Japanese Pharmacopoeia > Chemicals

[Comment]
  Protein catabolic enzyme
  Kallidinogenase [EC:3.4.21.34] (splitting kinin, kallidin from kininogen (vasodilator) )
  Therapeutic category: 2491
  ATC code: C04AF01
  Product: D03330<JP>

[Cross-references]
  CAS: 9001-01-8
  PubChem: 17397480
  NIKKAJI: J247.644D
